Dihydropyrimidine Dehydrogenase Deficiency (DHPD)
Source: PathBank, through Pathway Commons. Organism: Homo sapiens.
Pathway Commons derived these pairs by rule from the database's reactions. Any PMIDs belong to those reactions, and may not test the pair.

Relations between its molecules:
- AGXT catalyses a step that precedes the step catalysed by ALAS1 [PMID 2095458, 6783036]; GATM [PMID 3800397, 6783036]; GCAT [PMID 6783036]; GLDC; SHMT2 [PMID 6783036, 8999870].
- ALAS1 catalyses a step that precedes the step catalysed by ALDH2; DLD [PMID 1429740, 1542694, 1939222, 2095458, 2188967, 2263504 and 19 more].
- ALDH2 catalyses a step that precedes the step catalysed by AGXT, DLD.
- AMT catalyses a step that precedes the step catalysed by DLD; SHMT2 [PMID 6469978, 8505317, 8611185, 9038835, 15355973, 21876188].
- BHMT catalyses a step that precedes the step catalysed by CBS; DMGDH [PMID 6180732, 8798461].
- CBS catalyses a step that precedes the step catalysed by BHMT; CTH [PMID 681363, 6456763, 10052942, 10212249, 11524006, 19261609 and 1 more].
- Each of CTH, MAOA catalyses a step that precedes the step catalysed by SDS.
- DLD catalyses a step that precedes the step catalysed by GCAT [PMID 1542694, 2263504, 10712613, 12372595, 15355973, 16436377]; GLDC.
- DMGDH catalyses a step that precedes the step catalysed by GNMT.
- GAMT catalyses a step that precedes the step catalysed by GNMT [PMID 2001229, 10843803, 11810299].
- GATM catalyses a step that precedes the step catalysed by AGXT, ALAS1, GCAT, GLDC, SHMT2.
- GCAT catalyses a step that precedes the step catalysed by DLD [PMID 1429740, 1542694, 2263504, 2365818, 2914958, 3718468 and 5 more].
- GLDC catalyses a step that precedes the step catalysed by AMT.
- GLYCTK catalyses a step that precedes the step catalysed by PHGDH [PMID 11751922].
- GNMT catalyses a step that precedes the step catalysed by ALAS1, SARDH, SHMT1, SHMT2; GAMT [PMID 2001229, 10843803, 11810299].
- PHGDH catalyses a step that precedes the step catalysed by GLYCTK; PSAT1 [PMID 10713460, 11751922, 12633500, 19235232].
- PSAT1 catalyses a step that precedes the step catalysed by PHGDH; PSPH [PMID 9188776, 9573387, 12213811, 12633500].
- PSPH catalyses a step that precedes the step catalysed by CBS [PMID 681363, 6456763, 9188776, 10052942, 11524006, 12213811 and 1 more]; SDS [PMID 2674117, 9188776, 9573387, 12213811, 18342636]; SHMT1 [PMID 8505317, 8611185, 9038835, 9188776, 9573387, 9753690 and 1 more]; SRR [PMID 9188776, 11054547, 12213811, 12393813, 15193426, 15536068 and 2 more].
- SARDH catalyses a step that precedes the step catalysed by AGXT, GATM, GNMT, SHMT1; GCAT [PMID 2263504, 10444331, 10712613]; GLDC [PMID 1959641, 1993704, 2025283, 10444331, 15355973, 22825317]; SHMT2 [PMID 8505317, 8611185, 9038835, 10444331, 21876188, 22825317].
- SDS catalyses a step that precedes the step catalysed by CBS, SHMT1, SRR.
- SHMT1 catalyses a step that precedes the step catalysed by ALAS1 [PMID 627563, 2095458, 8505317]; CBS [PMID 681363, 8505317, 19531479]; GARS1 [PMID 627563, 3110140, 6795186, 8505317, 9753690, 11802770 and 1 more]; GNMT [PMID 627563, 3110140, 6795186, 8505317, 8611185, 9038835 and 5 more]; SDS [PMID 2674117, 8505317, 8611185, 9038835, 18342636]; SHMT2 [PMID 627563, 8999870]; SRR [PMID 8505317, 11054547].
- SHMT2 catalyses a step that precedes the step catalysed by AGXT [PMID 6783036, 8999870]; AMT [PMID 627563, 6469978, 8505317, 8611185, 9038835, 15355973 and 1 more]; GATM [PMID 3800397, 8999870]; GCAT [PMID 627563, 2263504, 8505317, 8611185, 8999870, 9038835 and 1 more]; GLDC [PMID 627563, 8505317, 8611185, 9038835, 15355973]; GNMT [PMID 8999870]; SHMT1.
- acetyl-CoA is consumed under control of GCAT.
- water is consumed under control of CTH, SHMT1.
- succinyl-CoA is consumed under control of ALAS1.
- S-adenosyl-L-methionine is consumed under control of GNMT [PMID 10843803, 11810299].
- glycine is consumed under control of AGXT, GARS1; ALAS1 [PMID 2263504]; GATM [PMID 8547310]; GCAT [PMID 2263504, 10712613]; GLDC [PMID 15355973]; GNMT [PMID 10843803, 11810299]; SHMT1, SHMT2 [PMID 8505317, 8611185, 9038835].
- sarcosine is consumed under control of GNMT; SARDH [PMID 10444331].
- (6R)-5,10-methylenetetrahydrofolate(2-) is consumed under control of SHMT1, SHMT2 [PMID 8505317, 8611185, 9038835].
- O-phospho-L-serine is consumed under control of PSAT1; PSPH [PMID 9188776, 9573387].
- Each of orotidine 5'-phosphate, L-arginine is consumed under control of GATM.
- Each of NAD(+), dihydrolipoic acid is consumed under control of DLD.
- Each of L-glutamic acid, 2-oxoglutaric acid is consumed under control of PSAT1.
- ammonia is consumed under control of SDS.
- guanidinoacetic acid is consumed under control of GAMT [PMID 2001229, 8651275]; GATM [PMID 8547310].
- S-adenosyl-L-homocysteine is consumed under control of GAMT [PMID 2001229]; GNMT.
- glyoxylic acid is consumed under control of AGXT [PMID 1703535, 2363689, 3416563, 12899834, 15802217].
- 8-[(Aminomethyl)sulfanyl]-6-sulfanyloctanoic acid is consumed under control of AMT.
- L-alanine is consumed under control of AGXT [PMID 1703535, 9038835, 9783918].
- 3-phosphoglyceric acid is consumed under control of GLYCTK, PHGDH.
- L-serine is consumed under control of AGXT [PMID 9783918, 10960483]; CBS, SARS1, SRR; SDS [PMID 2674117]; SHMT1, SHMT2 [PMID 8505317, 8611185, 9038835].
- methylglyoxal is consumed under control of ALDH2.
- homocysteine is consumed under control of BHMT, CBS.
- L-cystathionine is consumed under control of CTH [PMID 10212249, 10727430, 15189131, 19261609].
- N,N-dimethylglycine is consumed under control of DMGDH [PMID 1123190, 10767172].
- glycine betaine is consumed under control of BHMT [PMID 8798461, 9281325, 18230605, 18457970, 23665415].
- aminoacetone is consumed under control of MAOA.
- 5,6,7,8-tetrahydrofolic acid is consumed under control of AMT, SHMT1, SHMT2.
- (R)-lipoic acid is consumed under control of GLDC.
- 3-hydroxypyruvic acid is consumed under control of AGXT.
- 3-phosphonooxypyruvic acid is consumed under control of PHGDH; PSAT1 [PMID 12633500].
- D-glyceric acid is consumed under control of GLYCTK.
- pyruvic acid is consumed under control of AGXT, SDS.
- acetyl-CoA is used to produce Coenzyme A, L-2-amino-3-oxobutanoic acid.
- water is used to produce 2-oxobutanoic acid, 5,6,7,8-tetrahydrofolic acid, L-cysteine, L-serine, ammonia.
- succinyl-CoA is used to produce 5-aminolevulinic acid, Coenzyme A.
- S-adenosyl-L-methionine is used to produce sarcosine [PMID 10843803, 11810299]; S-adenosyl-L-homocysteine [PMID 1528988, 1594447, 1847521, 1965190, 2001229, 2403362 and 29 more].
- glycine is used to produce 5,6,7,8-tetrahydrofolic acid, 8-[(Aminomethyl)sulfanyl]-6-sulfanyloctanoic acid, Coenzyme A, L-alanine, carbon dioxide, glyoxylic acid, orotidine 5'-phosphate; S-adenosyl-L-homocysteine, sarcosine [PMID 10843803, 11810299]; adenosine 5'-monophosphate [PMID 911815, 1874447, 1998498, 2176490, 2785919, 3170595 and 24 more]; guanidinoacetic acid [PMID 8547310]; L-serine [PMID 8505317, 8611185, 9038835]; 5-aminolevulinic acid [PMID 2263504]; L-2-amino-3-oxobutanoic acid [PMID 10712613].
- sarcosine is used to produce S-adenosyl-L-methionine; glycine [PMID 10444331, 10642506]; formaldehyde [PMID 10642506].
- (6R)-5,10-methylenetetrahydrofolate(2-) is used to produce L-serine [PMID 8505317, 8611185, 9038835]; 5,6,7,8-tetrahydrofolic acid.
- O-phospho-L-serine is used to produce 3-phosphonooxypyruvic acid, L-glutamic acid; L-serine [PMID 9188776, 9573387].
- orotidine 5'-phosphate is used to produce L-arginine, glycine.
- Each of NAD(+), dihydrolipoic acid is used to produce (R)-lipoic acid, NADH.
- L-glutamic acid is used to produce 2-oxoglutaric acid, O-phospho-L-serine.
- ammonia is used to produce L-serine.
- guanidinoacetic acid is used to produce L-arginine, S-adenosyl-L-methionine; glycine [PMID 8547310]; creatine [PMID 2001229].
- L-arginine is used to produce guanidinoacetic acid, orotidine 5'-phosphate.
- S-adenosyl-L-homocysteine is used to produce S-adenosyl-L-methionine [PMID 2001229, 2403362, 9380738, 11559542]; creatine, glycine.
- glyoxylic acid is used to produce glycine, pyruvic acid.
- 8-[(Aminomethyl)sulfanyl]-6-sulfanyloctanoic acid is used to produce (6R)-5,10-methylenetetrahydrofolate(2-), ammonia, dihydrolipoic acid.
- L-alanine is used to produce glycine [PMID 1703535, 9038835, 9783918, 15240345]; L-serine, pyruvic acid.
- 3-phosphoglyceric acid is used to produce 3-phosphonooxypyruvic acid, ATP, D-glyceric acid.
- L-serine is used to produce 3-hydroxypyruvic acid, D-serine, ammonia, pyruvic acid, water; (6R)-5,10-methylenetetrahydrofolate(2-), glycine [PMID 8505317, 8611185, 9038835]; adenosine 5'-monophosphate [PMID 911815, 1874447, 1998498, 2176490, 2785919, 3170595 and 23 more]; L-alanine [PMID 6469715, 9783918, 10347152, 10960483]; L-cystathionine [PMID 681363, 9790750].
- methylglyoxal is used to produce pyruvic acid.
- homocysteine is used to produce L-cystathionine, L-methionine, N,N-dimethylglycine, water.
- L-cystathionine is used to produce 2-oxobutanoic acid, ammonia [PMID 10212249, 19261609]; L-cysteine [PMID 10727430, 15189131].
- N,N-dimethylglycine is used to produce formaldehyde, sarcosine [PMID 1123190, 10767172].
- glycine betaine is used to produce L-methionine, N,N-dimethylglycine [PMID 9281325].
- aminoacetone is used to produce ammonia, hydrogen peroxide, methylglyoxal.
- 5,6,7,8-tetrahydrofolic acid is used to produce (6R)-5,10-methylenetetrahydrofolate(2-), ammonia, dihydrolipoic acid, glycine, water.
- (R)-lipoic acid is used to produce 8-[(Aminomethyl)sulfanyl]-6-sulfanyloctanoic acid, carbon dioxide.
- 3-hydroxypyruvic acid is used to produce L-serine, pyruvic acid.
- 2-oxoglutaric acid is used to produce 3-phosphonooxypyruvic acid, L-glutamic acid.
- 3-phosphonooxypyruvic acid is used to produce O-phospho-L-serine [PMID 12633500]; 2-oxoglutaric acid, 3-phosphoglyceric acid.
- D-glyceric acid is used to produce 3-phosphoglyceric acid.
- pyruvic acid is used to produce 3-hydroxypyruvic acid, L-alanine, L-serine, glyoxylic acid.
- L-2-amino-3-oxobutanoic acid is used to produce aminoacetone.
- AGXT controls production of glycine [PMID 1703535, 9038835, 9783918]; 3-hydroxypyruvic acid, L-serine, glyoxylic acid, pyruvic acid; L-alanine [PMID 9783918, 10960483].
- ALAS1 controls production of Coenzyme A; 5-aminolevulinic acid [PMID 2263504].
- ALDH2 controls production of pyruvic acid.
- AMT controls production of (6R)-5,10-methylenetetrahydrofolate(2-) [PMID 15355973]; ammonia [PMID 6469978]; dihydrolipoic acid.
- BHMT controls production of L-methionine, N,N-dimethylglycine [PMID 9281325].
- CBS controls production of water; L-cystathionine [PMID 10052942, 11524006].
- CTH controls production of ammonia [PMID 6456763, 10212249, 11578145, 16037612, 16444005, 17451884 and 2 more]; L-cysteine [PMID 10727430, 15189131]; 2-oxobutanoic acid [PMID 6456763, 10212249, 11578145, 16037612, 16444005, 19261609].
- DLD controls production of (R)-lipoic acid, NADH.
- DMGDH controls production of sarcosine [PMID 1123190, 10767172]; formaldehyde [PMID 1123190, 10767172, 11231903].
- GAMT controls production of S-adenosyl-L-methionine, creatine [PMID 2001229].
- Each of GARS1, SARS1 controls production of adenosine 5'-monophosphate.
- GATM controls production of glycine [PMID 8547310]; L-arginine, orotidine 5'-phosphate; guanidinoacetic acid [PMID 8547310, 9148748, 9218780, 11555793].
- GCAT controls production of Coenzyme A; L-2-amino-3-oxobutanoic acid [PMID 10712613].
- GLDC controls production of 8-[(Aminomethyl)sulfanyl]-6-sulfanyloctanoic acid, carbon dioxide.
- GLYCTK controls production of 3-phosphoglyceric acid, D-glyceric acid.
- GNMT controls production of S-adenosyl-L-methionine, glycine; S-adenosyl-L-homocysteine, sarcosine [PMID 10843803, 11810299].
- MAOA controls production of ammonia [PMID 4398930, 6408492, 8211186, 8515683]; hydrogen peroxide [PMID 2764901, 3996536, 4156831, 4398930, 6408492, 8211186 and 12 more]; methylglyoxal.
- PHGDH controls production of 3-phosphoglyceric acid; 3-phosphonooxypyruvic acid [PMID 19235232].
- PSAT1 controls production of O-phospho-L-serine [PMID 12633500]; 2-oxoglutaric acid, 3-phosphonooxypyruvic acid, L-glutamic acid.
- PSPH controls production of L-serine [PMID 9188776, 9573387].
- SARDH controls production of glycine [PMID 10444331]; formaldehyde [PMID 10444331, 22825317].
- SDS controls production of L-serine, ammonia, pyruvic acid.
- SHMT1 controls production of 5,6,7,8-tetrahydrofolic acid, water; glycine [PMID 627563, 8505317, 8611185, 9038835]; (6R)-5,10-methylenetetrahydrofolate(2-), L-serine [PMID 8505317, 8611185, 9038835].
- SHMT2 controls production of glycine [PMID 627563, 8505317, 8611185, 9038835]; (6R)-5,10-methylenetetrahydrofolate(2-), L-serine [PMID 8505317, 8611185, 9038835]; 5,6,7,8-tetrahydrofolic acid.
- SRR controls production of D-serine [PMID 11054547, 12393813, 15193426, 15536068, 20106978, 24795622].
- Each of acetyl-CoA, succinyl-CoA reacts with glycine.
- water reacts with (6R)-5,10-methylenetetrahydrofolate(2-), L-cystathionine, glycine.
- S-adenosyl-L-methionine reacts with glycine [PMID 10843803, 11810299].
- glycine reacts with (6R)-5,10-methylenetetrahydrofolate(2-) [PMID 8505317, 8611185, 9038835]; (R)-lipoic acid, L-arginine, pyruvic acid.
- Each of sarcosine, guanidinoacetic acid reacts with S-adenosyl-L-homocysteine.
- O-phospho-L-serine reacts with 2-oxoglutaric acid.
- orotidine 5'-phosphate reacts with guanidinoacetic acid.
- NAD(+) reacts with dihydrolipoic acid.
- L-glutamic acid reacts with 3-phosphonooxypyruvic acid.
- ammonia reacts with pyruvic acid.
- ADP reacts with 3-phosphoglyceric acid.
- glyoxylic acid reacts with L-alanine.
- 8-[(Aminomethyl)sulfanyl]-6-sulfanyloctanoic acid reacts with 5,6,7,8-tetrahydrofolic acid.
- L-alanine reacts with 3-hydroxypyruvic acid.
- L-serine reacts with 5,6,7,8-tetrahydrofolic acid, homocysteine, pyruvic acid.
- homocysteine reacts with glycine betaine.

Genes (26): AGXT, ALAS1, ALDH2, AMT, BHMT, CBS, CTH, DLD, DMGDH, GAMT, GARS1, GATM, GCAT, GLDC, GLYCTK, GNMT, MAOA, PHGDH, PSAT1, PSPH, SARDH, SARS1, SDS, SHMT1, SHMT2, SRR
Small molecules (49): (6R)-5,10-methylenetetrahydrofolate(2-); (R)-lipoic acid; 2-oxobutanoic acid; 2-oxoglutaric acid; 3-hydroxypyruvic acid; 3-phosphoglyceric acid; 3-phosphonooxypyruvic acid; 5,6,7,8-tetrahydrofolic acid; 5-aminolevulinic acid; 8-[(Aminomethyl)sulfanyl]-6-sulfanyloctanoic acid; ADP; ATP; Coenzyme A; D-glyceric acid; D-serine; L-2-amino-3-oxobutanoic acid; L-alanine; L-arginine; L-cystathionine; L-cysteine; L-glutamic acid; L-methionine; L-serine; N,N-dimethylglycine; NAD(+); NADH; O-phospho-L-serine; S-adenosyl-L-homocysteine; S-adenosyl-L-methionine; acetyl-CoA; adenosine 5'-monophosphate; aminoacetone; ammonia; carbon dioxide; creatine; dihydrolipoic acid; formaldehyde; glycine; glycine betaine; glyoxylic acid; guanidinoacetic acid; homocysteine; hydrogen peroxide; methylglyoxal; orotidine 5'-phosphate; pyruvic acid; sarcosine; succinyl-CoA; water